Causal activity model. Organism: Danio rerio.

1. activity of lrp5 [PMID 36120446]
   is causally upstream of or within regulation of bone resorption [PMID 36120446]
2. activity of lrp5 [PMID 36120446]
   is causally upstream of or within regulation of bone mineralization [PMID 36120446]

Gene products: lrp5

Model: Regulation of bone resorption enabled by lrp5 Drer